POGZ: innate immunity interactions
Curated in InnateDB. Organism: Homo sapiens.

APP interacts with POGZ (physical association). protein array, PMID 21832049
RNF2 interacts with POGZ (physical association). anti bait coimmunoprecipitation, epithelial cell, prostate gland, PMID 24457600; affinity chromatography technology, PMID 24457600